MNXR103512: RE1448

Reaction: 1-phosphatidyl-1D-myo-inositol 5-phosphate(3-) (MNXM726048) + H2O (WATER) = 1-phosphatidyl-1D-myo-inositol(1-) (MNXM730338) + phosphate (MNXM9)
Not balanced or not checked.
Compounds:
- 1-phosphatidyl-1D-myo-inositol 5-phosphate(3-) (MNXM726048; biggM:pail5p_cho)
- H2O (WATER; mnx:WATER), H2O, charge 0, SMILES [H]O[H]
- 1-phosphatidyl-1D-myo-inositol(1-) (MNXM730338; biggM:pail_cho)
- phosphate (MNXM9; chebi:43474), HO4P, charge -2, SMILES [H]OP(=O)([O-])[O-]

The same reaction in each source database:
- BiGG RE1448N (RE1448): Phosphate + 1-phosphatidyl-1D-myo-inositol(1-) = H2O H2O + 1-phosphatidyl-1D-myo-inositol 5-phosphate(3-)
- BiGG RE1448R (RE1448): Phosphate + 1-phosphatidyl-1D-myo-inositol(1-) = H2O H2O + 1-phosphatidyl-1D-myo-inositol 5-phosphate(3-)
